FGF16 (Homo sapiens): relations recorded in Comparative Toxicogenomics Database
This database curates links between chemicals and genes. Its gene-to-gene pairs are inferred by rule, often only because both genes are linked to the same chemical, so the cited papers may not show a direct effect.

FGF16 is affected by 2-palmitoylglycerol [PMID 37199045]; Arsenic [PMID 24675094]; CGP 52608 [PMID 28238834]; Resveratrol [PMID 23557933]; Zinc deficiency [PMID 16979875]; benzo[a]pyrene [PMID 27901495]; bisphenol A [PMID 31601247]; phorbol 13-acetate 12-myristate [PMID 16979875].
FGF16 is in a complex with RORA.